TUB (tubby homolog (mouse))
Signalling relations curated in SPIKE. Organism: Homo sapiens.

Upstream: ABL1 activates (+) TUB by phosphorylation [Colicelli 2010, PMID 20841568] [Kapeller 1999, PMID 10455176]
Downstream: TUB activates (+) MAPK1 [Kong 2009, PMID 19114066]
Downstream: TUB activates (+) MAPK3 [Kong 2009, PMID 19114066]
Interacts with: TBC1D5 (IP) [PMID 16713569]